Pathway figure: Illustration of distinct examples for each diversification approach
Paper: Rewriting the Metabolic Blueprint: Advances in Pathway Diversification in Microorganisms. Gazi Sakir Hossain, et al. Front Microbiol. 2018;9:155. PMC5816047, F2
